Possible Homo sapiens genes, matched automatically to the figure's text: POU5F1, POU5F1P3, POU5F1P4, AKT1, AKT2, AKT3, NANOG, ALDH1A1, PROM1

Caption: The schematic representation the attenuation effect of PME on CSC phenotypes and its underlying mechanism pathway in human NSCLC cells.
Paper: Pongol Methyl Ether Inhibits Akt and Suppresses Cancer Stem Cell Phenotypes in Lung Cancer Cells. Arnon Silapech, et al. Pharmaceuticals (Basel). 2021 Nov;14(11):1085. PMC8624902, F9
Pathway figure: Pongol Methyl Ether Inhibits Akt and Suppresses Cancer Stem Cell Phenotypes in Lung Cancer Cells
